Left side:
- 4-O-methyl-alpha-D-glucuronosyl-(1->2)-beta-D-xylosyl-(1->4)-beta-D-xylosyl-(1->4)-beta-D-xylosyl-(1->4)-beta-D-xylose [α-D-GlcpA4Me-(1→2)-β-D-Xylp-(1→4)-β-D-Xylp-(1→4)-β-D-Xylp-(1→4)-β-D-Xylp(1−)]: CHEBI:234016; formula C27H43O23, charge -1; SMILES CO[C@H]1[C@H](O)[C@@H](O)[C@@H](O[C@H]2[C@H](O[C@@H]3CO[C@@H](O[C@@H]4CO[C@@H](O[C@@H]5CO[C@@H](O)[C@H](O)[C@H]5O)[C@H](O)[C@H]4O)[C@H](O)[C@H]3O)OC[C@@H](O)[C@@H]2O)O[C@@H]1C(=O)[O-]
- H2O [water]: CHEBI:15377; formula H2O, charge 0; SMILES O
Right side:
- beta-D-xylotetraose [β-D-Xylp-(1→4)-β-D-Xylp-(1→4)-β-D-Xylp-(1→4)-β-D-Xylp]: CHEBI:234013; formula C20H34O17, charge 0; SMILES O[C@@H]1[C@@H](O)[C@H](O[C@@H]2CO[C@@H](O[C@@H]3CO[C@@H](O[C@@H]4CO[C@@H](O)[C@H](O)[C@H]4O)[C@H](O)[C@H]3O)[C@H](O)[C@H]2O)OC[C@H]1O
- 4-O-methyl-beta-D-glucuronate [4-O-methyl-β-D-glucuronate]: CHEBI:234000; formula C7H11O7, charge -1; SMILES CO[C@H]1[C@H](O)[C@@H](O)[C@H](O)O[C@@H]1C(=O)[O-]
Reaction SMILES (left to right): CO[C@H]1[C@H](O)[C@@H](O)[C@@H](O[C@H]2[C@H](O[C@@H]3CO[C@@H](O[C@@H]4CO[C@@H](O[C@@H]5CO[C@@H](O)[C@H](O)[C@H]5O)[C@H](O)[C@H]4O)[C@H](O)[C@H]3O)OC[C@@H](O)[C@@H]2O)O[C@@H]1C(=O)[O-].[H]O[H]>>O[C@@H]1[C@@H](O)[C@H](O[C@@H]2CO[C@@H](O[C@@H]3CO[C@@H](O[C@@H]4CO[C@@H](O)[C@H](O)[C@H]4O)[C@H](O)[C@H]3O)[C@H](O)[C@H]2O)OC[C@H]1O.CO[C@H]1[C@H](O)[C@@H](O)[C@H](O)O[C@@H]1C(=O)[O-]
Status: approved, chemically balanced.

Enzymes curated in Swiss-Prot (1 proteins, 1 organisms):
- Cellvibrio japonicus (strain Ueda107) (Pseudomonas fluorescens subsp. cellulosa): agu67A, Alpha-glucuronidase (B3PC73; physiological direction left-to-right; experimental; PMID:11937059, PMID:12169619)

Literature: PMID:11937059

These participants make up RHEA:84891: 4-O-methyl-alpha-D-glucuronosyl-(1->2)-beta-D-xylosyl-(1->4)-beta-D-xylosyl-(1->4)-beta-D-xylosyl-(1->4)-beta-D-xylose + H2O = beta-D-xylotetraose + 4-O-methyl-beta-D-glucuronate
Gene Ontology function: GO:0046559 alpha-glucuronidase activity
Specific form of: an alpha-D-glucuronoside + H2O = D-glucuronate + an alcohol (RHEA:20005)
